Organism: Mus musculus
Source: PhosphoSitePlus kinase-substrate dataset
Notation: residue and position, then seven residues on each side, with modifiable residues in lower case

Substrates (1):
- Zc3hc1 (zinc finger, C3HC type 1): S353 PIVsRtRsWEsssPV (in vivo, human kinase)

Kinase: Npm/alk
